6-(bromomethylene)tetrahydro-3-(1-naphthaleneyl)-2H-pyran-2-one
Rattus norvegicus, Comparative Toxicogenomics Database, MeSH C068314

6-(bromomethylene)tetrahydro-3-(1-naphthaleneyl)-2H-pyran-2-one results in decreased activity of protein:
- Pla2g6 (PMID 16436530)

Interactions in context:
- 6-(bromomethylene)tetrahydro-3-(1-naphthaleneyl)-2H-pyran-2-one inhibits the reaction [Thapsigargin affects the splicing of BCL2L1 mRNA] (PMID 25762722)
- 6-(bromomethylene)tetrahydro-3-(1-naphthaleneyl)-2H-pyran-2-one inhibits the reaction [BL 11282 promotes the reaction [Glucose results in increased secretion of INS1 protein]] (PMID 17922229)
- 6-(bromomethylene)tetrahydro-3-(1-naphthaleneyl)-2H-pyran-2-one inhibits the reaction [[Lipopolysaccharides results in increased expression of and results in increased activity of PLA2G6 protein] which results in increased susceptibility to Calcium] (PMID 21178110)
- 6-(bromomethylene)tetrahydro-3-(1-naphthaleneyl)-2H-pyran-2-one inhibits the reaction [icilin inhibits the reaction [Menthol results in increased activity of TRPM8 protein]] (PMID 19363131)
- 6-(bromomethylene)tetrahydro-3-(1-naphthaleneyl)-2H-pyran-2-one inhibits the reaction [icilin inhibits the reaction [Phenylephrine results in increased activity of TRPM8 protein]] (PMID 19363131)
- 6-(bromomethylene)tetrahydro-3-(1-naphthaleneyl)-2H-pyran-2-one inhibits the reaction [Menthol inhibits the reaction [Menthol results in increased activity of TRPM8 protein]] (PMID 19363131)
- 6-(bromomethylene)tetrahydro-3-(1-naphthaleneyl)-2H-pyran-2-one inhibits the reaction [Menthol inhibits the reaction [Phenylephrine results in increased activity of TRPM8 protein]] (PMID 19363131)

Effects on cell and tissue processes:
- 6-(bromomethylene)tetrahydro-3-(1-naphthaleneyl)-2H-pyran-2-one inhibits the reaction [Carbonyl Cyanide m-Chlorophenyl Hydrazone results in increased calcium export from the mitochondrion], in Liver, Mitochondria (PMID 31708537)
- 6-(bromomethylene)tetrahydro-3-(1-naphthaleneyl)-2H-pyran-2-one inhibits the reaction [[Troglitazone results in increased positive regulation of mitochondrial membrane permeability] which results in increased calcium export from the mitochondrion], in Liver, Mitochondria (PMID 31708537)
- 6-(bromomethylene)tetrahydro-3-(1-naphthaleneyl)-2H-pyran-2-one inhibits the reaction [Troglitazone results in increased positive regulation of mitochondrial membrane permeability], in Liver, Mitochondria (PMID 31708537)
- 6-(bromomethylene)tetrahydro-3-(1-naphthaleneyl)-2H-pyran-2-one affects the reaction [Carbonyl Cyanide m-Chlorophenyl Hydrazone affects regulation of mitochondrial membrane permeability], in Liver, Mitochondria (PMID 31708537)
